plata_orig_xml (BioModels MODEL2408040005): Transport m
Organism: an unnamed organism
2 reactions.

1. trdrd_t
   Reduced_thioredoxin [cytoplasm] -> Reduced_thioredoxin [mitochondria]

2. 5aop_t
   5 Amino 4 oxopentanoate [mitochondria] <-> 5 Amino 4 oxopentanoate [apicoplast]